Relations of Homo sapiens KCNJ15 in HumanCyc, through Pathway Commons
These relations were computed from reaction records, so a cited paper may support only one of the underlying steps.

KCNJ15 catalyses a step that follows the step catalysed by SLC24A1.
KCNJ15 catalyses a step that precedes the step catalysed by SLC24A1.
KCNJ15 controls transport of the chemical potassium(1+) [PMID 9023774, 9230439, 9452476, 9831708, 10025409, 10219239 and 51 more].